Effects of different Cos572 mutations on Hedgehog signalling
The role of kinases in the Hedgehog signalling pathway. Reid A Aikin, et al. EMBO Rep. 2008 Apr;9(4):330-336. PMC2288774, F3

Effects of different Cos572 mutations on Hedgehog signalling. (A) When the Costal2 (Cos2) phosphorylation site Ser 572 is mutated to an alanine (A), which is a residue that cannot be phosphorylated, this mutant protein can be found bound to Fused (Fu), Smoothened (Smo) and Cubitus interruptus (Ci), but cannot be released from this complex in response to Hedgehog (Hh). This restricts the activation of Smo, as well as the release and activation of Ci155. (B) When Ser 572 is replaced with a phosphomimetic residue, aspartate (D), Cos2 can no longer interact with Smo and Ci. This allows Smo to accumulate at the plasma membrane (PM), and Ci to be free of Cos2 repression; however, Ci is not processed to its active form.
